IFN-Beta-mediated regulation of PI3K/Akt/mTOR signaling and pharmacological agents active in this pathway
Beta Interferon Regulation of Glucose Metabolism Is PI3K/Akt Dependent and Important for Antiviral Activity against Coxsackievirus B3. J. D. Burke, et al. J Virol. 2014 Mar;88(6):3485-3495. PMC3957914, F5

Schematic of IFN-β-mediated regulation of PI3K/Akt/mTOR signaling and pharmacological agents active in this pathway.

Automatic matches of the figure's words to Homo sapiens gene names (unchecked): IFNAR1, IFNAR2, PDK1, JAK1, TYK2, IRS1, IRS2, TSC2, TSC1, RHEB, MTOR, MLST8
